LDOC1 (leucine zipper, down-regulated in cancer 1)
Signalling relations curated in SPIKE. Organism: Homo sapiens.

Upstream: MIR155 inhibits (-) LDOC1. activity assay [Skalsky 2007, PMID 17881434]
Interacts with: UTP14A (IP) [PMID 16189514]; FAM50B (Y2H) [PMID 19060904]; AEBP2 (IP) [PMID 16189514]; GNL3L (IP) [PMID 16189514]; FXR2 (IP) [PMID 16189514, 16713569]; IKZF5 (IP) [PMID 16189514]; ATF4 (IP) [PMID 16189514]; NRIP1 (IP) [PMID 16189514]; HGS (IP) [PMID 16189514, 16713569]; ZBTB16 (IP) [PMID 16189514]; FAM193B (Y2H) [PMID 16189514]; LNX1 (IP) [PMID 16189514, 16713569]; SMARCD1 (IP) [PMID 16189514]; CCDC85B (Y2H) [PMID 16189514]; AATF (IP) [PMID 16189514]; KRT15 (IP) [PMID 16189514]; POLL (IP) [PMID 16189514]; SETD5 (Y2H) [PMID 19060904]; ZNF408 (IP) [PMID 16189514]; PLEKHF2 (Y2H) [PMID 19060904]; ZNF250 (IP) [PMID 16189514]; ABLIM1 (IP) [PMID 16189514]; FAM107A (Y2H) [PMID 16189514, 17145710]; PSMA1 (Y2H) [PMID 19060904]; FOSL1 (IP) [PMID 16189514]
Interacts with: TASOR2 (Y2H) [PMID 17145710]; DPPA4 (IP) [PMID 16189514]; KRT18 (IP) [PMID 16189514]; AP1M1 (IP) [PMID 16189514]